# Tyrosine-protein kinase FRK (gene FRK, UniProt P42685, HMDBP01478, locus 6q21-q22.3); also called FYN-related kinase, Nuclear tyrosine protein kinase RAK, Protein-tyrosine kinase 5

Organism: Homo sapiens
Type: enzyme
EC: 2.7.10.2
Location: Cytoplasm (Probable)
General function: Involved in protein kinase activity
Specific function: Positively regulates PTEN protein stability through phosphorylation of PTEN on 'Tyr-336', which in turn prevents its ubiquitination and degradation possibly by reducing its binding to NEDD4. May function as a tumor suppressor
Domains: SH2 (PF00017), SH3_1 (PF00018), Pkinase_Tyr (PF07714)

## Associated metabolites
Adenosine triphosphate; ADP

## Gene Ontology
Component: cell part; intracellular
Function: protein tyrosine kinase activity; non-membrane spanning protein tyrosine kinase activity; protein kinase activity; transferase activity, transferring phosphorus-containing groups; transferase activity; kinase activity; nucleoside binding; purine nucleoside binding; adenyl nucleotide binding; adenyl ribonucleotide binding; atp binding; protein binding; binding; catalytic activity
Process: metabolic process; protein amino acid phosphorylation; phosphorus metabolic process; cellular metabolic process; phosphate metabolic process; phosphorylation

## References
PMID 14574404, PMID 15489334, PMID 18691976, PMID 18083107, PMID 15951569, PMID 19534553, PMID 17389395, PMID 17344846, PMID 7696183, PMID 7510261, PMID 8099900, PMID 19345329